Pathway figure: Fatty Acid Amide Hydrolase-Dependent Generation of Antinociceptive Drug Metabolites Acting on TRPV1 in the Brain
Paper: Fatty Acid Amide Hydrolase-Dependent Generation of Antinociceptive Drug Metabolites Acting on TRPV1 in the Brain. David A. Barrière, et al. PLoS One. 2013;8(8):e70690. PMC3734263, F12

Caption: Following passage through the blood-brain barrier, 4-aminophenol and HMBA are conjugated with free fatty acids (FFA), preferentially arachidonic acid, to yield the potent TRPV1 activators AM404 and arvanil plus olvanil, respectively, a reaction catalyzed by the enzyme fatty acid amide hydrolase (FAAH). AM404, arvanil and olvanil then activate TRPV1 in brain nuclei, regulating descending antinociceptive pathways, possibly of serotoninergic origin, thereby reducing nociceptive neurotransmission in the dorsal horn of the spinal cord. In contrast to the other lipid metabolites, HPODA is produced by a FAAH-independent pathway and it does not seem to contribute to the antinociceptive action of 4-aminophenol, consistent with HPODA being produced in smaller quantities and being a less potent TRPV1 activator than AM404.
